indolmycin biosynthesis

Organisms with evidence: Arabidopsis thaliana, Zea mays subsp. mays, Streptomyces griseus
Source: MetaCyc
The source copy stores no step order; order and directions below are inferred from shared metabolites.

Steps:
1. L-tryptophan + pyruvate <=> (indol-3-yl)pyruvate + L-alanine (EC 2.6.1.99; RXN-10139)
   enzyme: L-tryptophan:pyruvate aminotransferase [Arabidopsis thaliana], encoded by TAA1 (At1g70560); cofactors: pyridoxal 5'-phosphate; located in cytoplasm
   enzyme: L-tryptophan:pyruvate aminotransferase [Zea mays], encoded by vt2 (C4J4W2), tar1 (B4FQ44)
   enzyme: tryptophan—pyruvate aminotransferase [Streptomyces griseus], encoded by orf2651 (A0A0D3RBW0)
2. S-adenosyl-L-methionine + (indol-3-yl)pyruvate => S-adenosyl-L-homocysteine + (R)-3-(indol-3-yl)-2-oxobutanoate + H+ (EC 2.1.1.47; RXN-17530)
   enzyme: indolepyruvate C-methyltransferase [Streptomyces griseus], encoded by ind1 (A0A0D4BS77); inhibited by N-ethylmaleimide, p-chloromercuribenzoate, 2,2'-dipyridyl, o-phenanthroline
3. (R)-3-(indol-3-yl)-2-oxobutanoate + NADH + H+ => indolmycenate + NAD+ (EC 1.1.1.397; RXN-17529)
   enzyme: β-methylindole-3-pyruvate reductase [Streptomyces griseus], encoded by ind2 (A0A0D4BSN8)
4. L-arginine + NAD+ => 4,5-dehydro-L-arginine + NADH + H+ (EC 1.3.1.-; RXN-17535)
   enzyme: L-arginine 4-dehydrogenase [Streptomyces griseus], encoded by ind6 (A0A0D4BS80) + ind5 (A0A0D4BSA6), ind4 (A0A0D4BS17)
5. ATP + indolmycenate + 4,5-dehydro-L-arginine => (2R,4E)-2-amino-5-({[(2S,3R)-2-hydroxy-3-(1H-indol-3-yl)butanamido]methanimidoyl}amino)pent-4-enoate + AMP + diphosphate + H+ (EC 6.3.2.-; RXN-17531)
   enzyme: 4,5-dehydro-L-arginine--indolmycenate ligase [Streptomyces griseus], encoded by ind3 (A0A0D4BST1); cofactors: Mg2+
   follows step 3
6. (2R,4E)-2-amino-5-({[(2S,3R)-2-hydroxy-3-(1H-indol-3-yl)butanamido]methanimidoyl}amino)pent-4-enoate => N-demethylindolmycin + (2S)-2-amino-5-iminopentanoate (EC 4.3.3.-; RXN-17532)
   enzyme: (2R,4E)-2-amino-5-({[(2S,3R)-2-hydroxy-3-(1H-indol-3-yl)butanamido]methanimidoyl}amino)pent-4-enoate lyase [Streptomyces griseus], encoded by ind6 (A0A0D4BS80)
7. (2S)-2-amino-5-iminopentanoate + H2O + H+ => L-glutamate-5-semialdehyde + ammonium (EC 3.5.99.-; RXN-17533)
   no enzyme is linked to this step in the database
8. L-glutamate-5-semialdehyde <=> H+ + H2O + (S)-1-pyrroline-5-carboxylate (SPONTPRO-RXN; spontaneous)
9. S-adenosyl-L-methionine + N-demethylindolmycin => S-adenosyl-L-homocysteine + indolmycin + H+ (EC 2.1.1.328; RXN-17534)
   enzyme: N-demethylindolmycin N-methyltransferase [Streptomyces griseus], encoded by ind7 (A0A0D4BSP3)
   follows step 6
10. (2R,4E)-2-amino-5-({[(2S,3R)-2-hydroxy-3-(1H-indol-3-yl)butanamido]methanimidoyl}amino)pent-4-enoate + H+ => indolmycin B + ammonium (RXN-17536; spontaneous)
   follows step 5

Genes (11): TAA1, vt2, tar1, orf2651, ind1, ind2, ind6, ind5, ind4, ind3, ind7

Identifier: PWY-7770
Pathway class: Antibiotic Biosynthesis
Expected taxonomic range: Bacteria
